RHEA:85315: octacosanoate + ATP + CoA = octacosanoyl-CoA + AMP + diphosphate

Participants:
- octacosanoate: CHEBI:31002; formula C28H55O2, charge -1; SMILES CCCCCCCCCCCCCCCCCCCCCCCCCCCC(=O)[O-]
- ATP [ATP(4−)]: CHEBI:30616; formula C10H12N5O13P3, charge -4; SMILES Nc1ncnc2c1ncn2[C@@H]1O[C@H](COP(=O)([O-])OP(=O)([O-])OP(=O)([O-])[O-])[C@@H](O)[C@H]1O
- CoA [coenzyme A(4−)]: CHEBI:57287; formula C21H32N7O16P3S, charge -4; SMILES CC(C)(COP(=O)([O-])OP(=O)([O-])OC[C@H]1O[C@@H](n2cnc3c(N)ncnc32)[C@H](O)[C@@H]1OP(=O)([O-])[O-])[C@@H](O)C(=O)NCCC(=O)NCCS
- octacosanoyl-CoA [montanoyl-CoA(4−)]: CHEBI:74141; formula C49H86N7O17P3S, charge -4; SMILES CCCCCCCCCCCCCCCCCCCCCCCCCCCC(=O)SCCNC(=O)CCNC(=O)[C@H](O)C(C)(C)COP(=O)([O-])OP(=O)([O-])OC[C@H]1O[C@@H](n2cnc3c(N)ncnc32)[C@H](O)[C@@H]1OP(=O)([O-])[O-]
- AMP [adenosine 5'-monophosphate(2−)]: CHEBI:456215; formula C10H12N5O7P, charge -2; SMILES Nc1ncnc2c1ncn2[C@@H]1O[C@H](COP(=O)([O-])[O-])[C@@H](O)[C@H]1O
- diphosphate [diphosphate(3−)]: CHEBI:33019; formula HO7P2, charge -3; SMILES O=P([O-])([O-])OP(=O)([O-])O
Reaction SMILES (left to right): CCCCCCCCCCCCCCCCCCCCCCCCCCCC(=O)[O-].NC1=NC=NC2=C1N=CN2[C@@H]1O[C@H](COP(=O)([O-])OP(=O)([O-])OP(=O)([O-])[O-])[C@@H](O)[C@H]1O.CC(C)(COP(=O)([O-])OP(=O)([O-])OC[C@H]1O[C@@H](N2C=NC3=C2N=CN=C3N)[C@H](O)[C@@H]1OP(=O)([O-])[O-])[C@@H](O)C(=O)NCCC(=O)NCCS>>CCCCCCCCCCCCCCCCCCCCCCCCCCCC(=O)SCCNC(=O)CCNC(=O)[C@H](O)C(C)(C)COP(=O)([O-])OP(=O)([O-])OC[C@H]1O[C@@H](N2C=NC3=C2N=CN=C3N)[C@H](O)[C@@H]1OP(=O)([O-])[O-].NC1=NC=NC2=C1N=CN2[C@@H]1O[C@H](COP(=O)([O-])[O-])[C@@H](O)[C@H]1O.O=P([O-])([O-])OP(=O)([O-])O
Status: preliminary, chemically balanced.
Comment: Inferred from experimental evidence in parent RHEA:54536.
Specific form of: a very long-chain fatty acid + ATP + CoA = a very long-chain fatty acyl-CoA + AMP + diphosphate (RHEA:54536)

Literature: PMID:35951481
